Organism: Prochlorococcus marinus (strain NATL2A)

Sub-pathway: 5-aminolevulinate from L-glutamyl-tRNA(Glu)
Step 1 of 2: Glutamyl-tRNA reductase, gene hemA (PMN2A_0174), UniProt Q46LG2, EC 1.2.1.70
  (S)-4-amino-5-oxopentanoate + tRNA(Glu) + NADP(+) = L-glutamyl-tRNA(Glu) + NADPH + H(+) [RHEA:12344]
  Evidence for the pathway: by sequence model
Step 2 of 2: Glutamate-1-semialdehyde 2,1-aminomutase, gene hemL (PMN2A_1816), UniProt Q46GT9, EC 5.4.3.8
  (S)-4-amino-5-oxopentanoate = 5-aminolevulinate [RHEA:14265]
  Cofactors: pyridoxal 5'-phosphate
  Location: Cytoplasm
  Evidence for the pathway: by sequence model

Sub-pathway: coproporphyrinogen-III from 5-aminolevulinate
Step 2 of 4: Porphobilinogen deaminase, gene hemC (PMN2A_1828), UniProt Q46GS7, EC 2.5.1.61
  4 porphobilinogen + H2O = hydroxymethylbilane + 4 NH4(+) [RHEA:13185]
  Cofactors: dipyrromethane
  Function: Tetrapolymerization of the monopyrrole PBG into the hydroxymethylbilane pre-uroporphyrinogen in several discrete steps.
  Evidence for the pathway: by sequence model
Step 4 of 4: Uroporphyrinogen decarboxylase, gene hemE (PMN2A_0019), UniProt Q46LW7, EC 4.1.1.37
  uroporphyrinogen III + 4 H(+) = coproporphyrinogen III + 4 CO2 [RHEA:19865]
  Location: Cytoplasm
  Evidence for the pathway: by sequence model

Sub-pathway: protoporphyrinogen-IX from coproporphyrinogen-III (O2 route)
Step 1 of 1: Oxygen-dependent coproporphyrinogen-III oxidase, gene hemF (PMN2A_1154), UniProt Q46IN4, EC 1.3.3.3
  coproporphyrinogen III + O2 + 2 H(+) = protoporphyrinogen IX + 2 CO2 + 2 H2O [RHEA:18257]
  Cofactors: a divalent metal cation
  Location: Cytoplasm
  Function: Involved in the heme and chlorophyll biosynthesis. Catalyzes the aerobic oxidative decarboxylation of propionate groups of rings A and B of coproporphyrinogen-III to yield the vinyl groups in protoporphyrinogen-IX.
  Evidence for the pathway: by sequence model

Pathway: protoporphyrin-IX biosynthesis (porphyrin-containing compound metabolism) in Prochlorococcus marinus (strain NATL2A).
